PDHB, pyruvate dehydrogenase (lipoamide) beta (Homo sapiens)

Lipid-related gene in the LIPID MAPS Proteome Database (LMP005062). Gene ID 5162. UniProt P11177.

Synonyms: PDHBD; PDHE1-B; PHE1B
Alternate names: pyruvate dehydrogenase E1 component subunit beta, mitochondrial; pyruvate dehydrogenase, E1 beta polypeptide
Map Location: 3p21.1-p14.2
EC Number: 1.2.4.1
Summary: The pyruvate dehydrogenase (PDH) complex is a nuclear-encoded mitochondrial multienzyme complex that catalyzes the overall conversion of pyruvate to acetyl-CoA and carbon dioxide, and provides the primary link between glycolysis and the tricarboxylic acid (TCA) cycle. The PDH complex is composed of multiple copies of three enzymatic components: pyruvate dehydrogenase (E1), dihydrolipoamide acetyltransferase (E2) and lipoamide dehydrogenase (E3). The E1 enzyme is a heterotetramer of two alpha and two beta subunits. This gene encodes the E1 beta subunit. Mutations in this gene are associated with pyruvate dehydrogenase E1-beta deficiency. Alternatively spliced transcript variants have been found for this gene. [provided by RefSeq, Mar 2012]
Catalytic Activity: Pyruvate + [dihydrolipoyllysine-residue acetyltransferase] lipoyllysine = [dihydrolipoyllysine-residue acetyltransferase] S-acetyldihydrolipoyllysine + CO(2).
Cofactor: Name=thiamine diphosphate; Xref=ChEBI
Disease: Pyruvate dehydrogenase E1-beta deficiency (PDHBD) [MIM
Function: The pyruvate dehydrogenase complex catalyzes the overall conversion of pyruvate to acetyl-CoA and CO(2), and thereby links the glycolytic pathway to the tricarboxylic cycle.
Subcellular Location: Mitochondrion matrix.
Subunit: Heterotetramer of two PDHA1 and two PDHB subunits. The heterotetramer interacts with DLAT, and is part of the multimeric pyruvate dehydrogenase complex that contains multiple copies of pyruvate dehydrogenase (E1), dihydrolipoamide acetyltransferase (DLAT, E2) and lipoamide dehydrogenase (DLD, E3). These subunits are bound to an inner core composed of about 48 DLAT and 12 PDHX molecules. {ECO
KEGG pathways: Carbon metabolism; Citrate cycle (TCA cycle); Glycolysis / Gluconeogenesis; HIF-1 signaling pathway
GO function: pyruvate dehydrogenase (acetyl-transferring) activity (TAS); pyruvate dehydrogenase activity (IDA)
GO process: acetyl-CoA biosynthetic process from pyruvate (IDA); cellular metabolic process (TAS); glucose metabolic process (IEA); pyruvate metabolic process (TAS); regulation of acetyl-CoA biosynthetic process from pyruvate (TAS); small molecule metabolic process (TAS); tricarboxylic acid cycle (IDA)
GO component: extracellular vesicular exosome (IDA); mitochondrial matrix (TAS); nucleus (IDA); pyruvate dehydrogenase complex (IDA)
Domains: Pyruvate dehydrogenase E1 component subunit beta; Thiamin diphosphate-binding fold; Transketolase, C-terminal; Transketolase, C-terminal/Pyruvate-ferredoxin oxidoreductase, domain II; Transketolase-like, pyrimidine-binding domain